EC 3.2.1.n3: Dictyostelium lysozyme A

Reaction catalysed:
- Hydrolysis of 1,4-beta-linkages between N-acetylmuramic acid and N-acetyl-D-glucosamine residues in a peptidoglycan
Comments:
- Differs from EC 3.2.1.17, lysozyme, as it does not hydrolyze linkages between N-acetyl-D-glucosamine residues.
Class: Hydrolases (EC 3.-.-.-) > Glycosylases (EC 3.2.-.-) > Glycosidases, i.e. enzymes hydrolyzing O- and S-glycosyl compounds (EC 3.2.1.-)

Swiss-Prot proteins (1 in 1 organisms):
- Dictyostelium discoideum (Social amoeba): alyA (Q8T1G4)
